Pathway: phosphatidylethanolamine biosynthesis
Organism: Novosphingobium aromaticivorans (strain ATCC 700278 / DSM 12444 / CCUG 56034 / CIP 105152 / NBRC 16084 / F199)

Class: Phospholipid metabolism

Sub-pathway: phosphatidylethanolamine from CDP-diacylglycerol
Step 2 of 2: Phosphatidylserine decarboxylase proenzyme, gene psd (Saro_1366), UniProt Q2G8L3, EC 4.1.1.65
  a 1,2-diacyl-sn-glycero-3-phospho-L-serine + H(+) = a 1,2-diacyl-sn-glycero-3-phosphoethanolamine + CO2 [RHEA:20828]
  Cofactors: pyruvate
  Location: Cell membrane; Peripheral membrane protein
  Evidence for the pathway: by sequence model
